Ammonium transporter MEP3 (MEP3, YPR138C, UniProt P53390)

Organism: Saccharomyces cerevisiae S288C
Location: Membrane; Multi-pass membrane protein
General function: Involved in ammonium transmembrane transporter activity
Specific function: Transporter for ammonium (both charged and uncharged NH3 and NH4) to use as a nitrogen source. The affinity of MEP2 is about twenty times higher than that of MEP1. MEP3 has the lowest affinity

Metabolites
Ammonium

Gene Ontology
Component: cell part; membrane
Function: transmembrane transporter activity; substrate-specific transmembrane transporter activity; ion transmembrane transporter activity; cation transmembrane transporter activity; organic cation transmembrane transporter activity; ammonium transmembrane transporter activity; transporter activity
Process: transmembrane transport; establishment of localization; transport

References
PMID 9234685, PMID 9169875, PMID 17322287, PMID 11486013, PMID 14562106, PMID 16847258